# Maropitant citrate (USAN)
KEGG drug D04860

Properties:
* Formula: C32H40N2O. C6H8O7. H2O
* Exact mass: 678.3516
* Mol weight: 678.81

Efficacy:
* Anti-emetic, Neurokinin NK1 antagonist

Targets:
* TACR1 (NK1R)

Pathways of the targets:
* Neuroactive ligand-receptor interaction (hsa04080)

Classification:
* Target-based classification of drugs > G Protein-coupled receptors > Rhodopsin family > Tachykinin > TACR1 (NK1R)

Cross-references:
* CAS: 359875-09-5
* PubChem: 47206635
* LigandBox: D04860
